thiosulfate disproportionation IV (rhodanese)

Organism: Arabidopsis thaliana
Source: AraCyc PMN 17

Reactions in order:
1. thiosulfate + hydrogen cyanide => 2 H+ + sulfite + thiocyanate (EC 2.8.1.1; THIOSULFATE-SULFURTRANSFERASE-RXN)
   enzyme: thiosulfate sulfurtransferase, encoded by AT5G66040; located in chloroplast; evidence: PMID 12482606, 17408957. Note: The STR16 protein has a single rhodanese domain and has some activity with thiosulfate in vitro [PMID 12482606]. However, based on the low Kcat/Km ratio observed with thiosulfate (0.5), it is likely that STR16 acts on another substrate in vivo. It was also tested with 3-mercaptopyruvate, but it shows almost no activity with this substrate [PMID 12482606]. Although the rhodanese domain has some structural similarity to the catalytic domain of Cdc25 phosphatases, STR16 does not have any phosphatase activity against the artificial substrate 3-O-methylfluorescein phosphate in vitro [PMID 17408957]. Expression of the STR16 transcript levels increase continuously as the Arabidopsis plants develop and age [PMID 17408957].
   enzyme: thiosulfate sulfurtransferase, encoded by AT1G16460, AT4G35770, AT2G17850
   enzyme: thiosulfate sulfurtransferase, encoded by AT1G79230; evidence: PMID 12482606, 12721843. Note: The ST1 enzyme has two rhodanese domains and can use two substrates, 3-mercaptopyruvate and thiosulfate, in vitro. In general, the enzymatic activity (kcat) is higher with 3-mercaptopyruvate, but the Km is lower for thiosulfate [PMID 12437129, 10601861]. Additional enzymatic activity assays indicate that this protein is most likely acting on 3-mercaptopyruvate because it has much higher activity in vitro with this substrate (Kcat/Km = 14.6) than with thiosulfate (Kcat/Km = 4.3) [PMID 12482606]. Notably, there is no evidence that ST1 levels or activity are induced by cyanide and there is no experimental support for the role of ST1 in cyanide detoxification to date [PMID 12721843].
   enzyme: thiosulfate sulfurtransferase, encoded by AT5G66170; evidence: PMID 12482606, 17408957. Note: The STR18 protein has a single rhodanese domain and shows a high degree of activity with thiosulfate in vitro (Kcat/Km = 9.7) [PMID 12482606]. It also has very weak activity with 3-mercaptopyruvate, but this is not considered to be physiologically relevant [PMID 12482606]. Although the rhodanese domain has some structural similarity to the catalytic domain of Cdc25 phosphatases, STR18 does not have any phosphatase activity against the artificial substrate 3-O-methylfluorescein phosphate in vitro [PMID 17408957]. Expression of the STR18 transcripts can only be detected in five to six week-old plants, similar to senescence-associated genes [PMID 17408957].

Genes (6): STR16, RDH2, MST1, SEN1, AT2G17850, STR18

Identifier: PWY-5350
Pathway class: Thiosulfate Disproportionation
References: PMID 17408957, 12482606, 4552952, 6357923, 18685272, 10788330, 37237993, 3480285

Summary:
Supporting evidence for this pathway in Arabidopsis thaliana col: Enzyme(s) that catalyzes one or more of the key reactions in this pathway were predicted in Arabidopsis thaliana col. Summary from MetaCyc: General Background The inorganic sulfur compound thiosulfate contains two sulfur atoms: a sulfone-sulfur (oxidation state +V), and a sulfane-sulfur (oxidation state -I). At low pH thiosulfate decomposes spontaneously to sulfite and elemental sulfur [PMID 4552952]. At neutral pH the compound is relatively stable, but several types of bacteria can catalyze its disproportionation in a process in which thiosulfate serves as both an electron donor and an electron acceptor. Several types of enzymes have been described that are able to catalyze the disproportionation of thiosulfate. These enzymes have been differentiated based on the nature of the electron donor: some enzymes require thiols for this purpose, some utilize cytochrome c3, which receives the electrons from molecular hydrogen via a hydrogenase, some accept the electrons from the quinone pool, and some have only been active in vitro when coupled to cyanide. These four classes of enzymes are described in the pathways thiosulfate disproportionation I (thiol-dependent), thiosulfate disproportionation II (cytochrome), thiosulfate disproportionation III (quinone), and thiosulfate disproportionation IV (rhodanese), respectively. About This Pathway Thiosulfate sulfurtransferase is more often referred to by the name rhodanese, from the German word for thiocyanate, "rhodanid". The enzyme catalyzes the transfer of a sulfur atom from suitable sulfur donors to nucleophilic sulfur acceptors. The original description of rhodanese, purified from bovine mitochondria, used thiosulfate and cyanide for this purpose. Rhodanese is a widespread enzyme, and has been detected in many major phyla, both prokaryotic and eukaryotic [PMID 6357923]. Despite its ubiquity, the physiological role of rhodanese has not yet been established unambiguously. It has been suggested that rhodanese is involved in detoxification of cyanide in both mammals [PMID 3073057, 10762072] and bacteria [PMID 18685272]. It has also been proposed that rhodanese, using the dithiol dihydrolipoate as the sulfur acceptor, may act as a sulfur insertase involved in the formation of iron-sulfur clusters in proteins such as ferredoxin [PMID 6430704, 2983992]. Rhodanese performs the reaction by a double displacement formal mechanism. The crystal structure of rhodanese from Azotobacter vinelandii has been determined at 1.8 Å, and the study revealed that the active form of the enzyme contains a persulfide, where a sulfur is attached to the active cysteine residue [PMID 10788330]. Monothiols such as glutathione have been reported to be poor substrates for rhodanese [PMID 14086740, 5333153, 10735872]. However, more recent work has suggested that at least some rhodanese enzymes utilize glutathione as their major sulfur receipient [PMID 37237993]. The distinction between thiosulfate reductase and rhodanese is not always straight forward. For example, Aird et al purified an enzyme from Acinetobacter calcoaceticus that could catalyze either reaction under different conditions [PMID 3480285].
